D-xylose 1-dehydrogenase (NADP+, D-xylono-1,5-lactone-forming)
EC 1.1.1.179
Class: Oxidoreductases > Acting on the CH-OH group of donors > With NAD+ or NADP+ as acceptor
Systematic name: D-xylose:NADP+ 1-oxidoreductase (D-xylono-1,5-lactone-forming)
Also called: D-xylose (nicotinamide adenine dinucleotide phosphate) dehydrogenase (ambiguous); D-xylose-NADP dehydrogenase (ambiguous); D-xylose:NADP+ oxidoreductase (ambiguous); D-xylose 1-dehydrogenase (NADP) (ambiguous)

## Reaction
- D-xylose + NADP+ = D-xylono-1,5-lactone + NADPH + H+

## Reactions in KEGG
- D-Xylose + NADP+ <=> D-Xylonolactone + NADPH + H+ (R01430)

## Substrates
- D-xylose; NADP+

## Products
- D-xylono-1,5-lactone; NADPH; H+

## Pathways
- Pentose and glucuronate interconversions (map00040)
- Metabolic pathways (map01100)

## Comment
- The enzyme, characterized from pig arterial vessels and eye lens, also acts, more slowly, on L-arabinose and D-ribose. cf. EC 1.1.1.424, D-xylose 1-dehydrogenase (NADP+, D-xylono-1,4-lactone-forming).

## Orthologs
- D-xylose 1-dehydrogenase (NADP+, D-xylono-1,5-lactone-forming) (xdh, K14273)
- dihydrodiol dehydrogenase / D-xylose 1-dehydrogenase (NADP) (DHDH, K00078): human DHDH
- D-xylose 1-dehydrogenase (NADP+, D-xylono-1,5-lactone-forming) (XYD1, K28750)

## History
- EC 1.1.1.179 created 1982, modified 2020

## References
- Wissler JH. D-Xylose:NADP oxidoreductase of arterial vessels and eye lens: a new enzyme and a final link in ATP-independent cycling of reducing eqivalents in aldose-polyol-ketose interconversion. Hoppe-Seyler's Z Physiol Chem 358:1300-1301 (1977)
- Wissler JH. Direct spectrophotometric and specific quantitative determination of free and bound D-xylose by analytical application of a new enzyme, D-xylose:NADP-oxidoreductase. Fresenius' Z Anal Chem 290:179-180 (1978)
